a (3S)-3-hydroxyacyl-CoA (cpd39951) in ModelSEED biochemistry

formula C24H35N7O18P3RS, charge -4; SMILES *[C@H](O)CC(=O)SCCNC(=O)CCNC(=O)[C@H](O)C(C)(C)COP(=O)([O-])OP(=O)([O-])OC[C@H]1O[C@@H](n2cnc3c(N)ncnc32)[C@H](O)[C@@H]1OP(=O)([O-])[O-]

ChEBI 57318

Formed in:
- a (3R)-3-hydroxyacyl-CoA <=> a (3S)-3-hydroxyacyl-CoA (rxn50263)
Consumed in:
- a (3S)-3-hydroxyacyl-CoA <=> H2O + a (2E)-enoyl-CoA (rxn49033)
- NAD + a (3S)-3-hydroxyacyl-CoA <=> NADH + H+ + 3-Oxoacyl-CoA (rxn49476)